Escitalopram Predicted Metabolism Pathway (PW176366)

Organism: Homo sapiens
Category: Metabolic

Description:
Metabolites of Escitalopram are predicted with biotransformer.

Proteins:
Cytochrome P450 3A4 (CYP3A4, P08684)

Compounds and other labels in the diagram:
Escitalopram; Liver

References:
PMID 35536252